Organism: Bartonella henselae (strain ATCC 49882 / DSM 28221 / CCUG 30454 / Houston 1) (Rochalimaea henselae)

Sub-pathway: UDP from UMP (UMPK route)
Step 1 of 1: Uridylate kinase, gene pyrH (BH06240), UniProt Q6G5C7, EC 2.7.4.22
  UMP + ATP = UDP + ADP [RHEA:24400]
  Regulation: Inhibited by UTP.
  Location: Cytoplasm
  Function: Catalyzes the reversible phosphorylation of UMP to UDP.
  Evidence for the pathway: by sequence model

Sub-pathway: CTP from UDP
Step 2 of 2: CTP synthase, gene pyrG (BH05700), UniProt Q6G410, EC 6.3.4.2
  UTP + L-glutamine + ATP + H2O = CTP + L-glutamate + ADP + phosphate + 2 H(+) [RHEA:26426]
  L-glutamine + H2O = L-glutamate + NH4(+) [RHEA:15889]
  UTP + NH4(+) + ATP = CTP + ADP + phosphate + 2 H(+) [RHEA:16597]
  Regulation: Allosterically activated by GTP, when glutamine is the substrate; GTP has no effect on the reaction when ammonia is the substrate. The allosteric effector GTP functions by stabilizing the protein conformation that binds the tetrahedral intermediate(s) formed during glutamine hydrolysis. Inhibited by the product CTP, via allosteric rather than competitive inhibition.
  Evidence for the pathway: by sequence model

Pathway: CTP biosynthesis via de novo pathway (pyrimidine metabolism) in Bartonella henselae (strain ATCC 49882 / DSM 28221 / CCUG 30454 / Houston 1) (Rochalimaea henselae).
